Stk3 (serine/threonine kinase 3)
Rattus norvegicus, PhosphoSitePlus kinase-substrate dataset

Notation: residue and position, then seven residues on each side, with modifiable residues in lower case

Substrates (1):
- Stk3 (serine/threonine kinase 3): T180 DTMAKRNtVIGTPFW in Pkinase (in vivo)
